Hydrogen peroxide (USP)
KEGG drug D00008
Also called: Oxydol (JP18); Oxyfull (TN)

## Properties
* Formula: H2O2
* Exact mass: 34.0055
* Mol weight: 34.01

## Efficacy
* Disinfectant (topical)

## Classification
* Anatomical Therapeutic Chemical (ATC) classification > A ALIMENTARY TRACT AND METABOLISM > A01 STOMATOLOGICAL PREPARATIONS > A01A STOMATOLOGICAL PREPARATIONS > A01AB Antiinfectives and antiseptics for local oral treatment > A01AB02 Hydrogen peroxide
* Anatomical Therapeutic Chemical (ATC) classification > D DERMATOLOGICALS > D08 ANTISEPTICS AND DISINFECTANTS > D08A ANTISEPTICS AND DISINFECTANTS > D08AX Other antiseptics and disinfectants > D08AX01 Hydrogen peroxide
* Anatomical Therapeutic Chemical (ATC) classification > D DERMATOLOGICALS > D11 OTHER DERMATOLOGICAL PREPARATIONS > D11A OTHER DERMATOLOGICAL PREPARATIONS > D11AX Other dermatologicals > D11AX25 Hydrogen peroxide
* Anatomical Therapeutic Chemical (ATC) classification > S SENSORY ORGANS > S02 OTOLOGICALS > S02A ANTIINFECTIVES > S02AA Antiinfectives > S02AA06 Hydrogen peroxide
* Therapeutic category of drugs in Japan > 2  Agents affecting individual organs > 26  Epidermides > 261  Antimicrobial agents > 2614  Peroxides
* Classification of Japanese OTC drugs > Agents for integumentary system > 54 Disinfectants (incl. special bandages)
* Risk category of Japanese OTC drugs > Third-class OTC drugs > Inorganic and organic chemicals > Oxydol
* Drugs listed in the Japanese Pharmacopoeia > Chemicals

## Comment
* Same as: C00027
* Therapeutic category: 2614
* ATC code: A01AB02 D08AX01 D11AX25 S02AA06
* Product: D00008<JP>

## Cross-references
* CAS: 7722-84-1
* PubChem: 7847076
* PDB-CCD: PEO[PDBj]
* LigandBox: D00008
* NIKKAJI: J98.262H
